MNXR174421: cyanophycin granule polypeptidase

Reaction: CPD-10301 = H2O
Not balanced or not checked.
Compounds:
- CPD-10301 (MNXM507001; seedM:cpd22632), C10H19N5O5, charge 0, SMILES NC(=[NH2+])NCCCC(NC(=O)CC([NH3+])C(=O)[O-])C(=O)[O-]
- H2O (WATER; mnx:WATER), H2O, charge 0, SMILES [H]O[H]
EC numbers: 3.4.15.6 (cyanophycinase)

The same reaction in each source database:
- ModelSEED rxn18058 (cyanophycin granule polypeptidase; 3.4.15.6-RXN.c; CGPase; CphB; CphE; beta-Asp-Arg hydrolysing enzyme; cyanophycin degrading enzyme; cyanophycinase): H2O = CPD-10301
